SynGO synapse annotation of Grid2ip
Organism: Mus musculus
Type: Gene Ontology causal activity model
Rationale: Amounts of anti-GluR2/3 antibody-immunoreactive AMPA receptor proteins were slightly increased in the mutant mice (p =0.005, Fig. 2A). The number of gold particles of AMPA receptors per profile of parallel fiber-Purkinje cell (PF-PC) synapses in the Delphilin mutant mice (6.460.3, n = 300 from 3 mice) was significantly larger than that in the wild-type mice (Fig. 2F). Fig 3: Electrophysiological analysis of PF-PC synapses: Normal synaptic transmission in delphilin mutants as compared to WT. LTD was induced by 200 ms depolarization of a PC to -20 mV coupled with paired PF stimuli applied at 15 and 65 ms after the onset of depolarization. This conjunctive stimulation was repeated once, twice, 5X, 10X and 20X. Delphilin-deficient mutants displayed a much more efficient LTD after 2 and 5 conjunctions (Fig. 3A-E). EGTA experiments suggest that long-term depression (LTD) requires lower Ca2+ levels in Delphilin KO animals (Fig. 4B). Experimental description: LTD induction was facilitated at PF-PC synapses in Delphilin mutant mice (page 1, e2297). And: ...backcrossed 5 times to theC57BL/6 strain,

Annotated activities:
1. activity of Grid2ip [PMID 18509461]
   part of: regulation of postsynaptic membrane neurotransmitter receptor levels (occurs in glutamatergic synapse (part of cerebellum)) [PMID 18509461]

2. activity of Grid2ip [PMID 18509461]
   part of: regulation of postsynaptic membrane neurotransmitter receptor levels (occurs in cerebellar granule cell to Purkinje cell synapse) [PMID 18509461]

Gene products: Grid2ip